ADP-alpha-D-mannose (Homo sapiens): relations recorded in Recon X
Pathway Commons derived these pairs by rule from the database's reactions. Any PMIDs belong to those reactions, and may not test the pair.

ADP-alpha-D-mannose is used to produce D-mannose 1-phosphate [PMID 10567213, 10722730, 12717453]; adenosine 5'-monophosphate [PMID 10567213, 10722730, 12717453].